TMEM38B (Homo sapiens): relations recorded in Comparative Toxicogenomics Database
Pathway Commons computed the links between genes from records about chemicals. Many just mean that two genes share a chemical or a treatment in the cited papers.

TMEM38B has its expression controlled by NOG [PMID 27188386].
TMEM38B has its state changed by AQP7 [PMID 11972053, 32406909]; AQP9 [PMID 11972053, 19341753, 32406909]; AS3MT [PMID 28537708, 32406909]; CTSL [PMID 23968587, 32406909]; GSTO1 [PMID 16930657, 32406909]; PNP [PMID 12928150, 19248796, 32406909]; SLCO1B1 [PMID 16479312, 32406909].
TMEM38B is affected by 17beta-estradiol [PMID 16474171, 19167446, 22574217, 32145629]; 2,2',5,5'-tetrachlorobiphenyl [PMID 36804509]; Arsenic [PMID 32525701]; Enterolactone [PMID 19167446]; Lactic Acid [PMID 30851411]; Resveratrol [PMID 19167446]; all-trans-retinoic acid [PMID 33167477]; arsenite(3-) [PMID 32406909]; atrazine [PMID 22378314]; benzo[a]pyrene diol epoxide I [PMID 20382639]; bisphenol A [PMID 16474171, 25181051, 27685785, 29275510, 33376534]; cadmium dichloride [PMID 26472689]; copper(II) sulfate [PMID 19549813]; coumestrol [PMID 19167446]; cyclosporin A [PMID 27989131]; diazinon [PMID 22964155]; dicrotophos [PMID 28302478]; dioxygen [PMID 26516004]; diuron [PMID 35967413]; dorsomorphin [PMID 27188386]; doxorubicin [PMID 29803840]; genistein [PMID 16474171]; methylarsonous acid [PMID 23487506]; methylmercury chloride [PMID 28001369]; paracetamol [PMID 21420995].
TMEM38B is affected by polychlorobiphenyl [PMID 16474171]; potassium chromate [PMID 22714537]; sunitinib [PMID 31533062]; trichostatin A [PMID 24935251]; urethane [PMID 28818685]; valproic acid [PMID 23179753, 24935251, 25979313, 26272509, 27188386, 28001369 and 1 more].
TMEM38B is in a complex with G3BP1.